hspa9 (ZFIN:ZDB-GENE-030828-12)
GO-CAM causal activity model. Organism: Danio rerio.

Annotated activities:
- hspa9 has ATP binding [PMID 15650063]
- hspa9 has ATP hydrolysis activity [PMID 15650063]
- hspa9 acts causally upstream of or within fin regeneration [PMID 18950614]
- hspa9 acts causally upstream of or within hemopoiesis [PMID 18950614]
Other statements:
- hspa9 (located in mitochondrial matrix) [PMID 15650063]